AXL: innate immunity interactions
Curated in InnateDB. Organism: Homo sapiens.

- AXL interacts with CBL (physical association). coimmunoprecipitation, epithelial cell, lens epithelium, PMID 15958209; affinity chromatography technology, PMID 15958209
- AXL interacts with ELAVL1 (physical association; AXL rna). anti bait coimmunoprecipitation, epithelial cell, cervical cancer cell line, PMID 19322201
- AXL interacts with GAS6 (physical association). coimmunoprecipitation, glioblastoma cell line, PMID 7854420; surface plasmon resonance, PMID 8939948; surface plasmon resonance, PMID 12218057; solid phase assay, PMID 12218057; surface plasmon resonance, PMID 16362042
- AXL interacts with Grb2 (physical association). far western blotting, PMID 9178760; coimmunoprecipitation, kidney cell line, PMID 9178760
- AXL interacts with LCK (physical association). far western blotting, PMID 9178760; coimmunoprecipitation, kidney cell line, PMID 9178760
- AXL interacts with MERTK (physical association). surface plasmon resonance, PMID 9160883
- AXL interacts with PIK3R1 (physical association). two hybrid, PMID 12470648; unspecified method, PMID 9178760; enzymatic study, PMID 9178760
- AXL interacts with PIK3R3 (physical association). two hybrid, PMID 12470648
- AXL interacts with PLCG1 (physical association). far western blotting, PMID 9178760; coimmunoprecipitation, kidney cell line, PMID 9178760
- AXL interacts with PTPN11 (physical association). coimmunoprecipitation, epithelial cell, PMID 15507525
- AXL interacts with RANBP9 (physical association). two hybrid, PMID 15964779; coimmunoprecipitation, epithelial cell, colorectal adenocarcinoma cell line, PMID 15964779; two hybrid, PMID 12470648
- AXL interacts with SOCS3 (physical association). two hybrid, PMID 12470648
- AXL physically interacts with GRB2 (physical interaction). two hybrid, PMID 12470648; far western blotting, PMID 9178760
- AXL physically interacts with NCK2 (physical interaction). two hybrid, PMID 12470648
- PIK3R1 interacts with AXL (physical association). far western blotting, PMID 9178760; coimmunoprecipitation, kidney cell line, PMID 9178760
- PIK3R2 interacts with AXL (physical association). far western blotting, PMID 9178760; coimmunoprecipitation, kidney cell line, PMID 9178760
- TENC1 interacts with AXL (physical association). two hybrid, PMID 12470648; coimmunoprecipitation, kidney cell line, PMID 12470648; affinity chromatography technology, PMID 12470648
- TNK2 interacts with AXL (physical association). pull down, fibroblast, kidney, PMID 19815557; affinity chromatography technology, PMID 19815557